Caption: D2 receptor-mediated ERK activation signaling pathway. D2 receptor-mediated ERK activation is dependent on Gαi protein coupling. It also appears that D2 receptor-mediated ERK activation requires the transactivation of receptor tyrosine kinase, which consequently activates downstream signaling involving matrix metalloproteinases (MMPs) with ectodomain shedding of EGFR ligand, for example, to finally activate ERK (; ; ; ). The involvement of arrestin has also been suggested to contribute to D2 receptor-mediated ERK activation (; ), which can activate MAPK signaling by mobilizing clathrin-mediated endocytosis in a β-arrestin/dynamin-dependent manner ().
Paper: Dopamine Signaling in reward-related behaviors. Ja-Hyun Baik. Front Neural Circuits. 2013;7:152. PMC3795306, FIGURE 2
Pathway figure: D2 receptor-mediated ERK activation signaling pathway
